bisphenol A
Amphiprion ocellaris, Comparative Toxicogenomics Database, MeSH C006780

Bisphenol A results in increased expression of mRNA:
- CYP19A1B (PMID 34507054)

Bisphenol A results in decreased expression of mRNA:
- POPDC3 (PMID 34507054)

Bisphenol A results in increased secretion of protein:
- VTG3 (PMID 34507054)

Effects on cell and tissue processes:
- bisphenol A results in decreased aggressive behavior (PMID 34507054)
- bisphenol A results in increased negative regulation of androgen secretion, in Serum (PMID 34507054)
- [bisphenol A results in increased negative regulation of androgen secretion] which results in decreased secretion of 11-ketotestosterone, in Serum (PMID 34507054)
- bisphenol A results in increased positive regulation of female gonad development, in Gonads (PMID 34507054)
- bisphenol A results in increased positive regulation of oogenesis, in Gonads (PMID 34507054)
